Curated chemical-gene interactions, Comparative Toxicogenomics Database
Organism: Oryctolagus cuniculus

Interactions in context:
- [Ascorbic Acid co-treated with the compound] inhibits the reaction [[chlorantranilipole co-treated with cyhalothrin] results in increased expression of AFP protein] (PMID 39788439)
- [Ascorbic Acid co-treated with the compound] inhibits the reaction [[chlorantranilipole co-treated with cyhalothrin] results in decreased expression of ESR1 protein] (PMID 39788439)
- [Ascorbic Acid co-treated with the compound] inhibits the reaction [[chlorantranilipole co-treated with cyhalothrin] results in decreased expression of PGR protein] (PMID 39788439)

Effects on cell and tissue processes:
- [Ascorbic Acid co-treated with the compound] inhibits the reaction [[chlorantranilipole co-treated with cyhalothrin] results in increased positive regulation of extracellular matrix organization], in Ovary (PMID 39788439)
- [Ascorbic Acid co-treated with the compound] affects the reaction [[chlorantranilipole co-treated with cyhalothrin] affects regulation of ovarian follicle development], in Ovary, Ovarian Follicle (PMID 39788439)

Compound: thyme oil (MeSH C000713830)
